Caption: Overview of the RAS system involving ACE, ACE2, and multiorgan crosstalk regulating physiological function. RAS is a coordinated multiorgan enzymatic network involving the liver, lungs, kidneys, and adrenal glands that regulates blood pressure, mineral balance, and cardiovascular homeostasis. The pathway begins with the generation of Ang I, which is converted by ACE into Ang II. Ang II primarily acts through AT1R, promoting vasoconstriction, sodium retention, hypertension, and cardiovascular injury. In contrast, ACE2 counterbalances this axis by metabolizing Ang II into Ang 1–7, which signals through MasR to mediate vasodilation, anti‐inflammatory, and cardioprotective effects. ACE2 can also convert Ang I into Ang 1–9, which activates AT2R and contributes additional protective responses. Together, these interconnected pathways highlight the dynamic balance between the classical ACE/Ang II/AT1R axis and the protective ACE2/Ang 1–7/MasR and Ang 1–9/AT2R axes. The schematic illustrates the enzymatic conversions and receptor‐mediated effects that maintain normal physiological balance or drive disease when dysregulated. Red circles and arrows, pro‐inflammatory, vasoconstrictive ACE/Ang II/AT1R pathway; green circles and arrows, anti‐inflammatory, vasodilatory, and cardiovascular‐protective ACE2/Ang 1–7/MasR and Ang 1–9/AT2R pathways; solid arrows, high‐affinity binding and strong effects; dashed arrows, low‐affinity binding and weak or secondary effects
Paper: The Role of ACE2 in SARS‐CoV‐2 Infection, Pathogenesis, and Antiviral Interventions. Michael A. McVoy, et al. J Med Virol. 2025 Dec 05;97(12). PMC12679686, F1
Pathway figure: RAS system involving ACE, ACE2, and multiorgan crosstalk regulating physiological function
